A KEGG ortholog group

[Reactions catalysed]
- Molybdoenzyme molybdenum cofactor + GTP <=> Guanylyl molybdenum cofactor + Diphosphate (R11581)

[Pathways]
- Folate biosynthesis (map00790)
- Metabolic pathways (map01100)

[Functional classification]
- Enzymes > 2. Transferases > 2.7  Transferring phosphorus-containing groups > 2.7.7  Nucleotidyltransferases > 2.7.7.77  this ortholog

The ortholog described above: molybdenum cofactor guanylyltransferase
KEGG ortholog K03752
Symbol: mobA
EC: 2.7.7.77

[Genes in model organisms]
- Escherichia coli K-12 MG1655: mobA
- Bacillus subtilis subsp. subtilis 168: mobA
- Mycobacterium tuberculosis H37Rv: mobA
- Pseudomonas aeruginosa PAO1: mobA

[Cross-references]
- COG: COG0746
- GO: 0061603

[References]
- Lake MW et al. The crystal structure of the Escherichia coli MobA protein provides insight into molybdopterin guanine dinucleotide biosynthesis. J Biol Chem 275:40211-7 (2000) doi:10.1074/jbc.M007406200
